D-alanine biosynthesis in Pasteurella multocida (strain Pm70)

Class: Amino-acid biosynthesis

Sub-pathway: D-alanine from L-alanine
Step 1 of 1: Alanine racemase, gene alr (PM0413), UniProt Q9CNL5, EC 5.1.1.1
  L-alanine = D-alanine [RHEA:20249]
  Cofactors: pyridoxal 5'-phosphate
  Function: Catalyzes the interconversion of L-alanine and D-alanine. May also act on other amino acids.
  Evidence for the pathway: by sequence model
